Autophagy and tumor immunity
Mechanism and role of regulated cell death in tumor immunity and immunotherapy. Jingwen Hu, et al. Cancer Commun (Lond). 2025 Nov;45(11). PMC12629870, F5

Autophagy and tumor immunity. Autophagy inhibition: Inhibiting autophagy in tumor cells leads to the accumulation of p62, activation of the NF‐κB pathway, and promotion of tumorigenesis. Deficiency of the key autophagy protein BECN1 is associated with increased cancer susceptibility. Malignant cells with autophagy deficiency cannot release ATP during chemotherapy, which hinders the anti‐cancer immune response. Although the deletion of ATG5 or VPS34 in DCs delays the phagosome‐lysosomal fusion, it increases the level of MHC‐I on the surface of DCs. In T cells, the absence of VPS34 hinders the differentiation of CD4⁺ T cells into Th1. The absence of ATG3/5/7 inhibits the clearance of CDKN1B (also known as p27), thereby suppressing T cell infiltration. ATG5‐deficient CD8+ T cells promote differentiation into memory cells, generating high levels of IFN‐γ and TNF‐α, thereby enhancing anti‐tumor activity. Macrophage autophagy blockade makes TAM biased towards M1‐like, supporting the Th1 response. Knockdown of LC3 in TAM enhances anti‐tumor CTL activity by activating the STING pathway. BECN1 deficiency attracts NK cell infiltration by up‐regulating CCL5, and autophagy‐degrading granzyme B weakens the lysis ability of NK cells. Autophagy activation: Hypoxia enhances autophagy in tumors by degrading STING‐dependent type I interferon signaling and weakening CTL. NBR1 degrades MHC‐I, impairs antigen presentation. Additionally, autophagy can mediate the degradation of PD‐L1 and enhance T‐cell toxicity. DC autophagy enhances the presentation of MHC‐I/II antigens and ATP release, jointly activating CD8⁺ T cells to promote anti‐tumor immune responses. Treg cell autophagy enhances Treg activation by inhibiting the STING pathway and reduces the production of IFN‐γ, thereby suppressing anti‐tumor immune responses and further leading to the exhaustion of CD8+ and CD4+ T cells. IL‐6 and CCL2 in the tumor microenvironment promote M2 polarization through autophagy. Tumor autophagosomes stimulate the development of B cells into Bregs and inhibit the function of CD8+ and CD4+ T cells. BNIP3/BNIP3L‐dependent mitochondrial autophagy promotes memory formation in NK cells. The absence of ATG5/7 inhibits the function of NKT cells. Abbreviations: ATG3, autophagy‐related protein 3; ATG5, autophagy‐related protein 5; ATG7, autophagy‐related protein 7; BECN1, Beclin 1; BNIP3, BCL2 interacting protein 3; BNIP3L, BCL2 interacting protein 3 like; CCL2, C–C motif chemokine ligand 2; CCL5, C–C motif chemokine ligand 5; CDKN1B, cyclin‐dependent kinase inhibitor 1B (p27);; CTL, ccytotoxic T lymphocyte; DC, dendritic cell; IFN‐I, type I interferon; IFN‐γ, interferon gamma; IL‐6, interleukin‐6; LC3, microtubule‐associated protein 1A/1B‐light chain 3; MHC‐I, major histocompatibility complex class I; NBR1, neighbor of BRCA1 gene 1; NF‐κB, nuclear factor kappa B; NK, natural killer cell; NKT, natural killer T cell; p62, sequestosome‐1; PD‐L1, programmed death‐ligand 1; STING, stimulator of interferon genes; TAM, tumor‐associated macrophage; Th1, type 1 T helper cell; TNF‐α, tumor necrosis factor alpha; Treg, regulatory T cell; VPS34, vacuolar protein sorting 34

Possible Homo sapiens genes, matched automatically to the figure's text: BECN1, ATG5, NBR1, CD4, ATG3, CDKN1B, CCL2, CCL5, GZMB, BNIP3, BNIP3L
